A drug

Efficacy:
  Active immunization (SARS-CoV-2)

Diseases:
  Prevention of COVID-19

Targets:
  SARS-CoV-2 spike glycoprotein

Pathways of the targets:
  Viral genome structure (ko03230)
  Virion - Coronavirus (ko03262)
  Coronavirus disease (ko05171)

Networks:
  SARS coronavirus 2 (SARS-CoV-2) (nt06171)

Class:
  Antiviral
  DG03172  COVID-19 vaccine

Name of this drug: Tozinameran (JAN)
KEGG drug D11971
Also called: COVID-19 mRNA vaccine (nucleoside-modified); Tozinameran and riltozinameran; Tozinameran and famtozinameran; Tozinameran and raxtozinameran; Comirnaty (TN)

Products:
  Other

Classification:
  Anatomical Therapeutic Chemical (ATC) classification > J ANTIINFECTIVES FOR SYSTEMIC USE > J07 VACCINES > J07B VIRAL VACCINES > J07BN Covid-19 vaccines > J07BN01 Covid-19, RNA-based vaccine
  USP drug classification > Immunological Agents > Vaccines > COVID-19 > COVID-19 Vaccine (mRNA)
  Therapeutic category of drugs in Japan > 6  Agents against pathologic organisms and parasites > 63  Biological preparations > 631  Vaccines > 6313  Viral vaccines
  Drug groups > Antiviral > DG03172  COVID-19 vaccine
  New drug approvals in the USA [br08319.html] > New molecular entities and new therapeutic biological products
  New drug approvals in Europe [br08329.html] > European public assessment reports (EPAR) authorised medicine
  New drug approvals in Japan [br08318.html] > Drugs with new active ingredients
  New drug approvals in the USA, Europe and Japan [br08328.html] > Approval dates by FDA, EMA and PMDA

Comment:
  Tozinameran is mRNA encoding full length of spike protein analog of SARS-CoV-2
  Therapeutic category: 6313
  ATC code: J07BN01
  Product: D11971<JP/US>

Cross-references:
  CAS: 2417899-77-3
  PubChem: 497620384
